Organism: Homo sapiens
Source: CollecTRI
Content: signed transcription factor to target gene interactions collected from curated and text-mined resources

Targets with no sign in the literature, counted as activated by default (1):
- INSR (insulin receptor): GOA; PMID 26205492

Transcription factor: NUCKS1 (nuclear casein kinase and cyclin dependent kinase substrate 1)
